Curated chemical-gene interactions, Comparative Toxicogenomics Database
Organism: Ovis aries

The compound results in decreased activity of protein:
- ACHE (PMID 21467751)

Compound: Diazinon (MeSH D003976)
